A human signalling or metabolic network element (an asterisk marks a variant)

[Definition]
(CCL3,CCL7) -> US28

[Steps]
1. (CCL3,CCL7) activates US28.

[Perturbants]
- K22781 (US28)  US28; HCMV envelope protein US28

[Genes]
- CCL3; C-C motif chemokine ligand 3 (GeneID 6348)
- CCL7; C-C motif chemokine ligand 7 (GeneID 6354)

Name of this network: CCL3/7 to HCMV US28 signaling
KEGG network element N01168, Homo sapiens
Type: Pathogen

[Network maps]
- Cytokine-cytokine receptor interaction (viruses) (nt06150)

[Pathways]
- Viral protein interaction with cytokine and cytokine receptor (hsa04061)

[Diseases]
- Cytomegalovirus infection (H00368)

[References]
- Pontejo SM and Murphy PM. Chemokines encoded by herpesviruses. J Leukoc Biol 102:1199-1217 (2017) doi:10.1189/jlb.4RU0417-145RR
- de Munnik SM et al. Modulation of cellular signaling by herpesvirus-encoded G protein-coupled receptors. Front Pharmacol 6:40 (2015) doi:10.3389/fphar.2015.00040
- Vischer HF et al. Herpesvirus-encoded GPCRs: neglected players in inflammatory and proliferative diseases? Nat Rev Drug Discov 13:123-39 (2014) doi:10.1038/nrd4189
